Pathway figure: Data set for the reporting of pheochromocytoma and paraganglioma: explanations and recommendations of the guidelines from the International Collaboration on Cancer Reporting
Paper: Data set for the reporting of pheochromocytoma and paraganglioma: explanations and recommendations of the guidelines from the International Collaboration on Cancer Reporting. Lester D.R. Thompson, et al. Hum Pathol. ;110:83-97. PMC7655677, F3

Caption: The biosynthetic pathway of catecholamines is demonstrated, including the enzymes necessary for synthesis. Metabolites are also shown as these are frequently used in testing. Not all pathways are illustrated, and not all intermediate steps are included. Tyrosinase is not expressed in the adrenal medulla or paraganglia, but is shown to illustrate the parallel utilization of tyrosine to produce melanin in melanocytes. Red circles show the structural region altered by the preceding enzyme’s action.
